Pathway: peptidoglycan biosynthesis
Organism: Methylococcus capsulatus (strain ATCC 33009 / NCIMB 11132 / Bath)

Class: Cell wall biogenesis

Member: D-alanine--D-alanine ligase, gene ddl (MCA2426), UniProt Q604W0, EC 6.3.2.4
  2 D-alanine + ATP = D-alanyl-D-alanine + ADP + phosphate + H(+) [RHEA:11224]
  Cofactors: Mg(2+), Mn(2+)
  Location: Cytoplasm
  Evidence for the pathway: by sequence model
Member: Probable peptidoglycan glycosyltransferase FtsW, gene ftsW (MCA2430), UniProt Q604V6, EC 2.4.99.28
  [GlcNAc-(1->4)-Mur2Ac(oyl-L-Ala-gamma-D-Glu-L-Lys-D-Ala-D-Ala)](n)-di-trans,octa-cis-undecaprenyl diphosphate + beta-D-GlcNAc-(1->4)-Mur2Ac(oyl-L-Ala-gamma-D-Glu-L-Lys-D-Ala-D-Ala)-di-trans,octa-cis-undecaprenyl diphosphate = [GlcNAc-(1->4)-Mur2Ac(oyl-L-Ala-gamma-D-Glu-L-Lys-D-Ala-D-Ala)](n+1)-di-trans,octa-cis-undecaprenyl diphosphate + di-trans,octa-cis-undecaprenyl diphosphate + H(+) [RHEA:23708]
  Location: Cell inner membrane; Multi-pass membrane protein
  Function: Peptidoglycan polymerase that is essential for cell division.
  Evidence for the pathway: by sequence model
Member: Phospho-N-acetylmuramoyl-pentapeptide-transferase, gene mraY (MCA2432), UniProt Q604V4, EC 2.7.8.13
  UDP-N-acetyl-alpha-D-muramoyl-L-alanyl-gamma-D-glutamyl-meso-2,6-diaminopimeloyl-D-alanyl-D-alanine + di-trans,octa-cis-undecaprenyl phosphate = di-trans,octa-cis-undecaprenyl diphospho-N-acetyl-alpha-D-muramoyl-L-alanyl-D-glutamyl-meso-2,6-diaminopimeloyl-D-alanyl-D-alanine + UMP [RHEA:28386]
  Cofactors: Mg(2+)
  Location: Cell inner membrane; Multi-pass membrane protein
  Function: Catalyzes the initial step of the lipid cycle reactions in the biosynthesis of the cell wall peptidoglycan: transfers peptidoglycan precursor phospho-MurNAc-pentapeptide from UDP-MurNAc-pentapeptide onto the lipid carrier undecaprenyl phosphate, yielding undecaprenyl-pyrophosphoryl-MurNAc-pentapeptide, known as lipid I.
  Evidence for the pathway: by sequence model
Member: UDP-N-acetylglucosamine 1-carboxyvinyltransferase, gene murA (MCA1965), UniProt Q606Q0, EC 2.5.1.7
  phosphoenolpyruvate + UDP-N-acetyl-alpha-D-glucosamine = UDP-N-acetyl-3-O-(1-carboxyvinyl)-alpha-D-glucosamine + phosphate [RHEA:18681]
  Location: Cytoplasm
  Function: Cell wall formation. Adds enolpyruvyl to UDP-N-acetylglucosamine.
  Evidence for the pathway: by sequence model
Member: UDP-N-acetylenolpyruvoylglucosamine reductase, gene murB (MCA2427), UniProt Q604V9, EC 1.3.1.98
  UDP-N-acetyl-alpha-D-muramate + NADP(+) = UDP-N-acetyl-3-O-(1-carboxyvinyl)-alpha-D-glucosamine + NADPH + H(+) [RHEA:12248]
  Cofactors: FAD
  Location: Cytoplasm
  Function: Cell wall formation.
  Evidence for the pathway: by sequence model
Member: UDP-N-acetylmuramate--L-alanine ligase, gene murC (MCA2428), UniProt Q604V8, EC 6.3.2.8
  UDP-N-acetyl-alpha-D-muramate + L-alanine + ATP = UDP-N-acetyl-alpha-D-muramoyl-L-alanine + ADP + phosphate + H(+) [RHEA:23372]
  Location: Cytoplasm
  Function: Cell wall formation.
  Evidence for the pathway: by sequence model
Member: UDP-N-acetylmuramoylalanine--D-glutamate ligase, gene murD (MCA2431), UniProt Q604V5, EC 6.3.2.9
  UDP-N-acetyl-alpha-D-muramoyl-L-alanine + D-glutamate + ATP = UDP-N-acetyl-alpha-D-muramoyl-L-alanyl-D-glutamate + ADP + phosphate + H(+) [RHEA:16429]
  Location: Cytoplasm
  Function: Cell wall formation. Catalyzes the addition of glutamate to the nucleotide precursor UDP-N-acetylmuramoyl-L-alanine (UMA).
  Evidence for the pathway: by sequence model
Member: UDP-N-acetylglucosamine--N-acetylmuramyl-(pentapeptide) pyrophosphoryl-undecaprenol N-acetylglucosamine transferase, gene murG (MCA2429), UniProt Q604V7, EC 2.4.1.227
  di-trans,octa-cis-undecaprenyl diphospho-N-acetyl-alpha-D-muramoyl-L-alanyl-D-glutamyl-meso-2,6-diaminopimeloyl-D-alanyl-D-alanine + UDP-N-acetyl-alpha-D-glucosamine = di-trans,octa-cis-undecaprenyl diphospho-[N-acetyl-alpha-D-glucosaminyl-(1->4)]-N-acetyl-alpha-D-muramoyl-L-alanyl-D-glutamyl-meso-2,6-diaminopimeloyl-D-alanyl-D-alanine + UDP + H(+) [RHEA:31227]
  Location: Cell inner membrane; Peripheral membrane protein; Cytoplasmic side
  Function: Cell wall formation. Catalyzes the transfer of a GlcNAc subunit on undecaprenyl-pyrophosphoryl-MurNAc-pentapeptide (lipid intermediate I) to form undecaprenyl-pyrophosphoryl-MurNAc-(pentapeptide)GlcNAc (lipid intermediate II).
  Evidence for the pathway: by sequence model
Member: Glutamate racemase, gene murI (MCA1276), UniProt Q609F9, EC 5.1.1.3
  L-glutamate = D-glutamate [RHEA:12813]
  Evidence for the pathway: by sequence model
